Possible Homo sapiens genes, matched automatically to the figure's text: SHE, GRB2, DOCK2, RHOA
Possible Mus musculus genes, matched automatically to the figure's text: She, Grb2, ci, Ped, Dock2, Rhoa

Caption: Coordinately up-regulated genes of chemokine signaling pathway in monocytes from the VIR group (VIR versus BDL). The pathway figure is adapted from Kyoto Encyclopedia of Genes and Genomes (KEGG; http://www.genome.jp/kegg/). The proteins encoded by the coordinately up-regulated genes in the VIR group are highlighted in red.
Paper: Transcriptome analysis of primary monocytes from HIV-positive patients with differential responses to antiretroviral therapy. Jing Qin Wu, et al. Virol J. 2013;10:361-361. PMC3877975, F5
Pathway figure: Coordinately up-regulated genes of chemokine signaling pathway in monocytes from the VIR group (VIR versus BDL)
